Putative electron transfer flavoprotein subunit YgcR (ygcR, b2770, UniProt Q46908)

Organism: Escherichia coli K-12 MG1655
General function: oxidation-reduction process
Specific function: May play a role in a redox process.

Gene Ontology
Function: electron carrier activity; oxidation-reduction process